Regulon: QorR regulon
Species: Salmonella typhimurium LT2
Database: RegPrecise 3
Biological process: Energy metabolism
Regulator family: HxlR
Regulator locus tag: STM4402
Regulog: QorR - Enterobacteriales
Regulator type: Transcription factor
Regulation mode: repressor
Size: 2 genes in 2 operons
Method: comparative genomics reconstruction; positions are relative to the first gene's start codon

Regulated operons:
- qorB. Site: GTACTTACTAAAAGTAAGTTT at -67 (score 6.6). Genes: qorB (STM4401): Quinone oxidoreductase 2, NAD(P)H dependent (EC 1.6.5.2).
- qorR. Site: AAACTTACTTTTAGTAAGTAC at -41 (score 6.6). Genes: qorR (STM4402): Redox-sensing transcriptional regulator QorR, HxlR family.
